Category: scavenger receptor cysteine rich
Organism: Homo sapiens
Source: OmniPath, functional category of intercellular communication
Parent category: cell surface enzyme

Members (7):
CORIN, HPN, TMPRSS13, TMPRSS15, TMPRSS2, TMPRSS4, TMPRSS5